Compound: Haloalkene
KEGG compound C01706

## Properties
* Formula: C2H2XR

## Cross-references
* PubChem: 4844
* ChEBI: 5610
